Pathway figure: Tregalizumab is able to activate the suppressive capacity of regulatory T cells
Paper: Tregalizumab – A Monoclonal Antibody to Target Regulatory T Cells. Martin König, et al. Front Immunol. 2016;7:11. PMC4724712, F1
Text mining of the figure suggests these Homo sapiens genes: CD4, WASH6P, WASHC1, PPA1, NPY4R, NPY4R2

Caption: Tregalizumab is able to activate the suppressive capacity of regulatory T cells. (A) Tregs were isolated and pre-incubated with plate-bound tregalizumab, OKT-3 mAb, or medium and transferred to a mixed lymphocyte reaction using allogeneic, CD3-depleted, irradiated PBMCs to activate the proliferation of Teffs. (B) The proliferation of allogenic stimulated Teffs with tregalizumab pretreated Tregs is shown compared with the proliferation without Tregs. (C) Tregalizumab engages the TCR signaling pathway. Incubation of Tregs with tregalizumab evokes signaling events in Tregs that mimic a signal through the T cell receptor complex without the need for direct CD3 or TCR stimulation. T cell receptor complex signaling represents a crucial event in the activation of Tregs since blockade of the corresponding signaling pathway resulted in the loss of suppressive activity of Tregs. Tregalizumab delivers a comparable signal as usually conferred by TCR binding in Tregs, resulting in activation/phosphorylation of the T cell receptor downstream signaling molecule ZAP-70 (ζ-chain-associated protein). This event leads to signals that finally trigger internalization of the tregalizumab–CD4 complex. As a consequence, CD4 expression levels on CD4+ T cells are downmodulated by tregalizumab in the physiological setting. This downmodulation causes a transient decrease of CD4 molecules on the cell surface, which is followed by a recovery of expression levels over time (, ).
